# FZD7
Organism: Homo sapiens

Complexes listed under this subunit:
- SDCBP x2, FZD7 x2 [PDB; PDB:4z33]
- FZD7 x2 [PDB; PDB:9epo, PDB:5t44, PDB:5wbs, PDB:5urv, PDB:6o3b]